Organism: Homo sapiens
Source: UniProt tissue, tissue

Members (2):
- CACNA1C, SLC8B1

Category: Pancreatic beta-cells